RHEA:83939: an N(4)-{beta-D-GlcNAc-(1->2)-alpha-D-Man-(1->3)-[beta-D-Gal-(1->4)-beta-D-GlcNAc-(1->2)-alpha-D-Man-(1->6)]-beta-D-Man-(1->4)-beta-D-GlcNAc-(1->4)-[alpha-L-Fuc-(1->6)]-beta-D-GlcNAc}-L-asparaginyl-[protein] + UDP-alpha-D-galactose = an N(4)-{beta-D-Gal-(1->4)-beta-D-GlcNAc-(1->2)-alpha-D-Man-(1->3)-[beta-D-Gal-(1->4)-beta-D-GlcNAc-(1->2)-alpha-D-Man-(1->6)]-beta-D-Man-(1->4)-beta-D-GlcNAc-(1->4)-[alpha-L-Fuc-(1->6)]-beta-D-GlcNAc}-L-asparaginyl-[protein] + UDP + H(+)

Left side:
- an N(4)-{beta-D-GlcNAc-(1->2)-alpha-D-Man-(1->3)-[beta-D-Gal-(1->4)-beta-D-GlcNAc-(1->2)-alpha-D-Man-(1->6)]-beta-D-Man-(1->4)-beta-D-GlcNAc-(1->4)-[alpha-L-Fuc-(1->6)]-beta-D-GlcNAc}-L-asparaginyl-[protein]: GENERIC:20254; reactive part an N(4)-{beta-D-GlcNAc-(1->2)-alpha-D-Man-(1->3)-[beta-D-Gal-(1->4)-beta-D-GlcNAc-(1->2)-alpha-D-Man-(1->6)]-beta-D-Man-(1->4)-beta-D-GlcNAc-(1->4)-[alpha-L-Fuc-(1->6)]-beta-D-GlcNAc}-L-Asn residue (CHEBI:233511)
- UDP-alpha-D-galactose [UDP-α-D-galactose(2−)]: CHEBI:66914; formula C15H22N2O17P2, charge -2; SMILES O=c1ccn([C@@H]2O[C@H](COP(=O)([O-])OP(=O)([O-])O[C@H]3O[C@H](CO)[C@H](O)[C@H](O)[C@H]3O)[C@@H](O)[C@H]2O)c(=O)[nH]1
Right side:
- an N(4)-{beta-D-Gal-(1->4)-beta-D-GlcNAc-(1->2)-alpha-D-Man-(1->3)-[beta-D-Gal-(1->4)-beta-D-GlcNAc-(1->2)-alpha-D-Man-(1->6)]-beta-D-Man-(1->4)-beta-D-GlcNAc-(1->4)-[alpha-L-Fuc-(1->6)]-beta-D-GlcNAc}-L-asparaginyl-[protein]: GENERIC:20250; reactive part an N(4)-{beta-D-Gal-(1->4)-beta-D-GlcNAc-(1->2)-alpha-D-Man-(1->3)-[beta-D-Gal-(1->4)-beta-D-GlcNAc-(1->2)-alpha-D-Man-(1->6)]-beta-D-Man-(1->4)-beta-D-GlcNAc-(1->4)-[alpha-L-Fuc-(1->6)]-beta-D-GlcNAc}-L-Asn residue (CHEBI:233509)
- UDP [UDP(3−)]: CHEBI:58223; formula C9H11N2O12P2, charge -3; SMILES O=c1ccn([C@@H]2O[C@H](COP(=O)([O-])OP(=O)([O-])[O-])[C@@H](O)[C@H]2O)c(=O)[nH]1
- H(+) [hydron]: CHEBI:15378; formula H, charge 1; SMILES [H+]
Reaction SMILES (left to right): *N[C@@H](CC(=O)N[C@@H]1O[C@H](CO[C@]2([H])O[C@@H](C)[C@@H](O)[C@@H](O)[C@@H]2O)[C@@H](O[C@@H]2O[C@H](CO)[C@@H](O[C@@H]3O[C@H](CO[C@H]4O[C@H](CO)[C@@H](O)[C@H](O)[C@@H]4O[C@@H]4O[C@H](CO)[C@@H](O[C@@H]5O[C@H](CO)[C@H](O)[C@H](O)[C@H]5O)[C@H](O)[C@H]4NC(C)=O)[C@@H](O)[C@H](O[C@H]4O[C@H](CO)[C@@H](O)[C@H](O)[C@@H]4O[C@@H]4O[C@H](CO)[C@@H](O)[C@H](O)[C@H]4NC(C)=O)[C@@H]3O)[C@H](O)[C@H]2NC(C)=O)[C@H](O)[C@H]1NC(C)=O)C(*)=O.O=C1C=CN([C@@H]2O[C@H](COP(=O)([O-])OP(=O)([O-])O[C@H]3O[C@H](CO)[C@H](O)[C@H](O)[C@H]3O)[C@@H](O)[C@H]2O)C(=O)N1>>*N[C@@H](CC(=O)N[C@@H]1O[C@H](CO[C@]2([H])O[C@@H](C)[C@@H](O)[C@@H](O)[C@@H]2O)[C@@H](O[C@@H]2O[C@H](CO)[C@@H](O[C@@H]3O[C@H](CO[C@H]4O[C@H](CO)[C@@H](O)[C@H](O)[C@@H]4O[C@@H]4O[C@H](CO)[C@@H](O[C@@H]5O[C@H](CO)[C@H](O)[C@H](O)[C@H]5O)[C@H](O)[C@H]4NC(C)=O)[C@@H](O)[C@H](O[C@H]4O[C@H](CO)[C@@H](O)[C@H](O)[C@@H]4O[C@@H]4O[C@H](CO)[C@@H](O[C@@H]5O[C@H](CO)[C@H](O)[C@H](O)[C@H]5O)[C@H](O)[C@H]4NC(C)=O)[C@@H]3O)[C@H](O)[C@H]2NC(C)=O)[C@H](O)[C@H]1NC(C)=O)C(*)=O.O=C1C=CN([C@@H]2O[C@H](COP(=O)([O-])OP(=O)([O-])[O-])[C@@H](O)[C@H]2O)C(=O)N1.[H+]
Status: approved, chemically balanced.

Enzymes curated in Swiss-Prot (4 proteins, 4 organisms):
- Homo sapiens (Human): B4GALT1, Beta-1,4-galactosyltransferase 1 (P15291; physiological direction left-to-right; experimental; PMID:29133956)
- Bos taurus (Bovine): B4GALT1, Beta-1,4-galactosyltransferase 1 (P08037; physiological direction left-to-right; by similarity)
- Mus musculus (Mouse): B4galt1, Beta-1,4-galactosyltransferase 1 (P15535; physiological direction left-to-right; by similarity)
- Rattus norvegicus (Rat): B4galt1, Beta-1,4-galactosyltransferase 1 (P80225; physiological direction left-to-right; by similarity)

Literature: PMID:29133956
